MicroRNAs in Transforming Growth Factor-Beta Signaling Pathway Associated With Fibrosis Involving Different Systems of the Human Body
MicroRNAs in Transforming Growth Factor-Beta Signaling Pathway Associated With Fibrosis Involving Different Systems of the Human Body. Xiaoyang Xu, et al. Front Mol Biosci. 2021;8:707461. PMC8350386, F1

Regulatory mechanisms of miRNAs in the canonical and noncanonical TGF-β signaling pathways. In the canonical TGF-β signaling pathway (blue), active TGF-β is first isolated from the latent TGF-β complex in the extracellular space and then binds to the TGF-β type II receptor (TGF-βRII), which in turn binds and phosphorylates TGF-β type I receptor (ALK5), causing its activation. ALK5 continues to phosphorylate intracellular SMAD-2 and SMAD-3 proteins, which constitute a complex with SMAD-4 and finally accumulate in the nucleus and further regulate fibrosis-related gene expression. In addition, the inhibitory function of SMAD-7 competes with SMAD 2/3 to bind with phosphorylated ALK5, thereby inhibiting the TGF-β signaling pathway. The noncanonical TGF-β signaling pathway (orange) most commonly includes the TGF-β/Smad1/5, TGF-β/PI3K/AKT/mTOR, TGF-β/MAPK (ERKs, JNKs, and p38), TGF-β/JAK2/STAT3, and TGF-β/RhoA/ROCK signaling pathways. Their functions are also listed in the figure. Numerous miRs have been implicated in the regulation of the canonical and noncanonical TGF-β signaling pathways. miRs are grouped to have the direct (solid line) or indirect (dotted line) effect as well as the promotion (arrowhead) or inhibition (flathead) effect.

Candidate Homo sapiens genes, from OCR of the figure and alias matching: JAK2, TRAF4, SMAD2, TGFBR1, BAMBI, SMAD7, TRAF6, SMAD4, SMAD6
Candidate Mus musculus genes, from OCR of the figure and alias matching: Jak2, Traf4, tor, Smad2, Tgfbr1, Bambi, Smad7, Traf6, Smad4, Smad6
